# alpha-Pyrrolidinovalerophenone
KEGG compound C22754
Also called: alpha-PVP; 1-Phenyl-2-(pyrrolidin-1-yl)pentan-1-one

Properties:
* Formula: C15H21NO
* Exact mass: 231.1623
* Mol weight: 231.33

Classification:
* Narcotics and psychotropics in Japan [br08308.html] > Narcotics by Cabinet Order Article 1 (163 substances)

Cross-references:
* CAS: 14530-33-7
* PubChem: 497620109
